Organism: Bacillales
Source: RegPrecise 3
Regulator type: Transcription factor
Regulation mode: repressor
Genomes: Bacillus clausii KSM-K16 (3 genes); Bacillus halodurans C-125 (3 genes)
Most common sites: ATACGAAAACGTTTACTCCC, TAACGTAAACGTTTACTATA, TCACGTAAACGTTTTCTCTC, TTACGTAAACGTTTTCGTTA, AAAAGTAAACGTTTTCTTTT, CACAGAAAACGTTTTCGTTT

Regulated gene orthologs, most conserved first:
- msmE (Multiple sugar ABC transporter, substrate-binding protein): 1 of 2 genomes (ABC3496)
- msmF (Multiple sugar ABC transporter, membrane-spanning permease protein MsmF): 1 of 2 genomes (ABC3497)
- msmG (Multiple sugar ABC transporter, membrane-spanning permease protein MsmG): 1 of 2 genomes (ABC3498)
- malL (Oligo-1,6-glucosidase (EC 3.2.1.10)): 1 of 2 genomes (BH2903)
- amyA (Alpha-amylase protein): 1 of 2 genomes (BH0413)
- BH1516 (Putative maltose catabolism transcriptional regulator, LacI family): 1 of 2 genomes (BH1516)

Regulog: BH1516 - Bacillales
Biological process: Maltose utilization
Regulator family: LacI
